# Short-chain specific acyl-CoA dehydrogenase, mitochondrial (gene ACADS, UniProt Q3ZBF6, BMDBP00788)

Organism: Bos taurus
Type: enzyme
EC: 1.3.8.1
General function: Lipid transport and metabolism
Specific function: Introduces a double bond at position 2 in saturated acyl-CoAs of short chain length, i.e. less than 6 carbon atoms.

## Reactions
Isobutyryl-CoA + electron-transfer flavoprotein => Methacrylyl-CoA + Reduced electron-transfer flavoprotein
2-Methylbutyryl-CoA + electron-transfer flavoprotein => Tiglyl-CoA + Reduced electron-transfer flavoprotein

## Associated metabolites
Butyryl-CoA; FAD; Crotonoyl-CoA

## Pathways
Butyrate Metabolism (SMP0087185); Fatty Acid Metabolism (SMP0087172); Lipid metabolism; Mitochondrial Beta-Oxidation of Short Chain Saturated Fatty Acids (SMP0087265); Mitochondrial fatty acid beta-oxidation; Valine, Leucine, and Isoleucine Degradation (SMP0087234)